ENTPD5 (Homo sapiens): relations recorded in PathBank
Pathway Commons derived these pairs by rule from the database's reactions. Any PMIDs belong to those reactions, and may not test the pair.

ENTPD5 catalyses a step that follows the step catalysed by CYP19A1.
ENTPD5 catalyses a step that precedes the step catalysed by SGPP2; SPHK2.